Biosynthesis of phospholipids

Organism: Bacillus subtilis 168
Source: SubtiWiki functional category

Parent categories: Metabolism > Lipid metabolism > Biosynthesis of lipids

Genes and their functions:
- cdsA (BSU_16540): biosynthesis of phospholipids
   product: phosphatidate cytidylyltransferase
   EC: 2.7.7.41
   reaction: 1,2-diacyl-sn-glycero-3-phosphate + CTP + H+ => CDP-1,2-diacyl-sn-glycerol + diphosphate (according to UniProt)
   localization: cell membrane at the septum [PMID 15743965, 19820159]
   essential: yes
- clsA (BSU_36590): biosynthesis of phospholipids
   product: cardiolipin synthase, major enzyme
   reaction: 2 1,2-diacyl-sn-glycero-3-phospho-(1'-sn-glycerol) => cardiolipin + glycerol (according to UniProt)
   localization: cell membrane at the septum, this localization depends on two C-terminal helices [PMID 26708983, 15743965]
- degV (BSU_35480): phosphorylation of fatty acids
   product: fatty acid binding protein
   EC: 3.6.1.1
   reaction: binds and presents fatty acids for phosphorylation to fakA (based on findings for homologous proteins from Staphylococcus aureus) [PMID 30429218]
- fakA (BSU_15840): phosphorylation of fatty acids
   product: fatty acid kinase
   reaction: phosphorylation of fatty acids (bound to degV or yitS) [PMID 30429218]
   cofactors: Zn (2+), binds to middle domain [PMID 39454961]
   modification: phosphorylated on Arg-255 [PMID 22517742]
- gpsA (BSU_22830): biosynthesis of phospholipids
   product: glycerol-3-phosphate dehydrogenase (NAD)
   EC: 1.1.1.94
   reaction: NAD+ + sn-glycerol 3-phosphate => dihydroxyacetone phosphate + H+ + NADH (according to UniProt); NADP+ + sn-glycerol 3-phosphate => dihydroxyacetone phosphate + H+ + NADPH (according to UniProt)
   localization: cytoplasm [PMID 15743965]
- mprF (BSU_08425): lysyl-phosphatidylglycerol lipid biosynthesis
   product: lysyl-phosphatidylglycerol synthase
   reaction: 1,2-diacyl-sn-glycero-3-phospho-(1'-sn-glycerol) + L-lysyl-tRNALys => 1,2-diacyl-sn-glycero-3-phospho-1ʼ-(3ʼ-O-L-lysyl)-sn-glycerol + tRNALys (according to UniProt)
   localization: cell membrane at the septum [PMID 15743965]
- petA (BSU_02280): export of phosphatidylethanolamine
   product: phosphatidylethanolamine transporter
   reaction: export of phosphatidylethanolamine to the outer side of the cell membrane [PMID 37155911]
   localization: cell membrane (according to UniProt)
- pgpB (BSU_19650): phospholipid biosynthesis
   product: phosphatidylglycerol phosphate (PGP) phosphatase
   reaction: 1,2-diacyl-sn-glycero-3-phospho-(1ʼ-sn-glycero-3ʼ-phosphate) + H2O => 1,2-diacyl-sn-glycero-3-phospho-(1'-sn-glycerol) + phosphate (according to UniProt)
   localization: cell membrane (integral) [PMID 28168443]
- pgpP (BSU_25680): phospholipid biosynthesis
   product: phosphatidylglycerol phosphate phosphatase
   reaction: phosphatidylglycerol phosphate => phosphatidylglycerol + phosphate [PMID 39869797]
   essential: yes
- pgsA (BSU_16920): biosynthesis of phospholipids
   product: phosphatidylglycerophosphate synthase
   EC: 2.7.8.5
   reaction: CDP-1,2-diacyl-sn-glycerol + sn-glycerol 3-phosphate => 1,2-diacyl-sn-glycero-3-phospho-(1ʼ-sn-glycero-3ʼ-phosphate) + CMP + H+ (according to UniProt)
   localization: cell membrane at the septum [PMID 19820159, 15743965]
   essential: yes
- plsY (BSU_18070): biosynthesis of phospholipids
   product: acylphosphate:glycerol-phosphate acyltransferase
   EC: 2.3.1.n3
   reaction: Acyl-phosphate + sn-glycerol 3-phosphate => acyl-sn-glycerol 3-phosphate + phosphate (according to UniProt)
   localization: cell membrane [PMID 19820159]
   essential: yes
- psd (BSU_02290): biosynthesis of phosphatidylethanolamine
   product: phosphatidylserine decarboxylase
   EC: 4.1.1.65
   reaction: 1,2-diacyl-sn-glycero-3-phospho-L-serine + H+ => 1,2-diacyl-sn-glycero-3-phosphoethanolamine + CO2 (according to UniProt)
   localization: cell membrane at the septum [PMID 15743965]
- pssA (BSU_02270): biosynthesis of phosphatidylethanolamine
   product: phosphatidylserine synthase
   EC: 2.7.8.8
   reaction: CDP-1,2-diacyl-sn-glycerol + L-serine => 1,2-diacyl-sn-glycero-3-phospho-L-serine + CMP + H+ (according to UniProt)
   localization: cell membrane at the septum [PMID 15743965]
- yitS (BSU_11110): phosphorylation of fatty acids
   product: fatty acid binding protein
   reaction: binds and presents fatty acids for phosphorylation to fakA (based on findings for homologous proteins from Staphylococcus aureus) [PMID 30429218]
- ywiE (BSU_37240): phospholipiid biosynthesis, protection against paraquat stress
   product: minor cardiolipin synthetase
   reaction: 2 1,2-diacyl-sn-glycero-3-phospho-(1'-sn-glycerol) => cardiolipin + glycerol (according to UniProt)
   localization: cell membrane (according to UniProt)
- ywjE (BSU_37190): phospholipid biosynthesis
   product: minor cardiolipin synthetase
   localization: cell membrane (according to UniProt)
